MNXR202444: reaction in the MetaNetX namespace

Reaction: sulfate (MNXM58) [side 1] + (2S)-2-isopropylmalate (MNXM730929) [side 2] = sulfate (MNXM58) [side 2] + (2S)-2-isopropylmalate (MNXM730929) [side 1]
Mass and charge balanced. Transport between compartments.

The same reaction in each source database:
- Rhea 76343: (2S)-2-isopropylmalate(in) + sulfate(out) = (2S)-2-isopropylmalate(out) + sulfate(in)
